Bordbar2011_TissueSpecific-Adipocyte_MetabolicNetwork (BioModels MODEL1111070000): Proline Biosynthesis
Organism: Homo sapiens
2 reactions.

1. L-Glutamate 5-semialdehyde transport, mitochondrial
   L-Glutamate 5-semialdehyde [cytoplasm] <=> L-Glutamate 5-semialdehyde [mitochondrion]

2. L-glutamate 5-semialdehyde dehydratase (spontaneous) mitochondrial
   L-Glutamate 5-semialdehyde <=> 1-Pyrroline-5-carboxylate + H+ + H2O  (mitochondrion)